Pathway: 7,8-dihydroneopterin triphosphate biosynthesis
Organism: Brucella abortus (strain 2308)

Class: Cofactor biosynthesis

Sub-pathway: 7,8-dihydroneopterin triphosphate from GTP
Step 1 of 1: GTP cyclohydrolase 1, gene folE (BAB1_1097), UniProt Q2YQ03, EC 3.5.4.16
  GTP + H2O = 7,8-dihydroneopterin 3'-triphosphate + formate + H(+) [RHEA:17473]
  Evidence for the pathway: by sequence model
